Carbonyl Cyanide m-Chlorophenyl Hydrazone
organism not stated, Comparative Toxicogenomics Database, MeSH D002258

Carbonyl Cyanide m-Chlorophenyl Hydrazone results in increased expression of mRNA:
- DDIT3 (PMID 23978538)

Interactions in context:
- [Carbonyl Cyanide m-Chlorophenyl Hydrazone results in decreased abundance of Superoxides] inhibits the reaction [Glucose results in increased expression of SERPINE1 mRNA] (PMID 11050244)
- [Carbonyl Cyanide m-Chlorophenyl Hydrazone results in decreased abundance of Superoxides] inhibits the reaction [Glucose results in increased expression of TGFB1 mRNA] (PMID 11050244)

Effects on cell and tissue processes:
- Carbonyl Cyanide m-Chlorophenyl Hydrazone results in increased mitochondrial depolarization, in Cell Line, Tumor (PMID 22872702)
